Organism: Burkholderia glumae BGR1
Source: RegPrecise 3
Regulator type: Transcription factor
Size: 1 genes in 1 operons
Method: comparative genomics reconstruction; positions are relative to the first gene's start codon

Regulated operons:
Operon fdhA2
  Site: AACTGTACTCTTTTT-(10)-AGGTGTGTACCCATG at -106 (score 8.8)
  fdhA2 (bglu_2g13880): Putative formate dehydrogenase oxidoreductase protein

Regulon: BPSS0970 regulon
Regulator family: GntR/MocR
Regulator locus tag: bglu_2g13870
Regulog: BPSS0970 - Burkholderia
